Reaction class: C1b-C4a:*-*:C1b+O1a-C1b+O4a
KEGG reaction class RC00087 (atom-type changes at the reaction centre, the different atoms and the matched atoms)

[Substrate-product pairs]
Sulfoacetaldehyde / 2-Hydroxyethanesulfonate
Adipate semialdehyde / 6-Hydroxyhexanoic acid
3-Oxopropane-1-sulfonate / 3-Hydroxypropane-1-sulfonate
Choline / Betaine aldehyde
(R)-(+)-Citronellal / beta-Citronellol
(S)-(-)-Citronellal / (-)-Citronellol
4-Hydroxyphenylacetaldehyde / 4-Hydroxyphenylethanol
3-Oxopropanoate / 3-Hydroxypropanoate
3-Hydroxypropionyl-CoA / 3-Oxopropionyl-CoA
Butanal / 1-Butanol
Succinate semialdehyde / 4-Hydroxybutanoic acid
Hexadecanal / 1-Hexadecanol
16-Hydroxypalmitate / 16-Oxopalmitate
5-Hydroxypentanoate / 5-Oxopentanoate
Pregnan-21-al / Pregnan-21-ol
Phosphonoacetaldehyde / 2-Hydroxyethylphosphonate
10-Oxodecanoate / 10-Hydroxydecanoic acid
Aldophosphamide / Alcophosphamide
22-Hydroxydocosanoate / 22-Oxodocosanoate
3-Hexenol / 3-Hexenal
3-Hydroxypropanal / Propane-1,3-diol
L-Homoserine / L-Aspartate 4-semialdehyde
3-Methylbutanol / 3-Methylbutanal
12-Hydroxyjasmonoyl-L-amino acid / 12-Oxojasmonoyl-L-amino acid
Aldoifosfamide / Alcoifosfamide
Glycolaldehyde / Ethylene glycol
Indole-3-acetaldehyde / Indole-3-ethanol
Thiamine / Thiamine aldehyde
S-(Formylmethyl)glutathione / S-(2-Hydroxyethyl)glutathione
2-Chloroethanol / Chloroacetaldehyde
Phenylacetaldehyde / Phenylethyl alcohol
1-Octanol / Octanal
3-Butyn-1-al / 3-Butyn-1-ol
Propanal / Propane-1-ol
18-Hydroxyoleate / 18-Oxooleate

[Reactions]
2-Hydroxyethanesulfonate + NAD+ <=> Sulfoacetaldehyde + NADH + H+ (R13009)
6-Hydroxyhexanoic acid + NADP+ <=> Adipate semialdehyde + NADPH + H+ (R05231)
3-Oxopropane-1-sulfonate + NADH + H+ <=> 3-Hydroxypropane-1-sulfonate + NAD+ (R13571)
Choline + Oxygen + 2 Reduced ferredoxin + 2 H+ <=> Betaine aldehyde + 2 H2O + 2 Oxidized ferredoxin (R07409)
Choline + NADP+ <=> Betaine aldehyde + NADPH + H+ (R08558)
beta-Citronellol + NAD+ <=> (R)-(+)-Citronellal + NADH + H+ (R10125)
(-)-Citronellol + NAD+ <=> (S)-(-)-Citronellal + NADH + H+ (R10126)
4-Hydroxyphenylethanol + NAD+ <=> 4-Hydroxyphenylacetaldehyde + NADH + H+ (R04304)
3-Hydroxypropanoate + NAD+ <=> 3-Oxopropanoate + NADH + H+ (R01608)
Sulfoacetaldehyde + NADPH + H+ <=> 2-Hydroxyethanesulfonate + NADP+ (R02600)
3-Hydroxypropionyl-CoA + NADP+ <=> 3-Oxopropionyl-CoA + NADPH + H+ (R04919)
1-Butanol + Quinone <=> Butanal + Hydroquinone (R11344)
Butanal + NADH + H+ <=> 1-Butanol + NAD+ (R03544)
4-Hydroxybutanoic acid + NADP+ <=> Succinate semialdehyde + H+ + NADPH (R09281)
Choline + Oxygen <=> Betaine aldehyde + Hydrogen peroxide (R01022)
Butanal + NADPH + H+ <=> 1-Butanol + NADP+ (R03545)
1-Hexadecanol + NAD+ <=> Hexadecanal + NADH + H+ (R02462)
(-)-Citronellol + NADP+ <=> (S)-(-)-Citronellal + NADPH + H+ (R08085)
16-Hydroxypalmitate <=> 16-Oxopalmitate (R09448)
5-Hydroxypentanoate + NAD+ <=> 5-Oxopentanoate + NADH + H+ (R10981)
Pregnan-21-al + NADPH + H+ <=> Pregnan-21-ol + NADP+ (R03044)
2-Hydroxyethylphosphonate + NAD+ <=> Phosphonoacetaldehyde + NADH + H+ (R09478)
10-Hydroxydecanoic acid + NAD+ <=> 10-Oxodecanoate + NADH + H+ (R03886)
Pregnan-21-ol + NAD+ <=> Pregnan-21-al + NADH + H+ (R03043)
Phosphonoacetaldehyde + NADPH + H+ <=> 2-Hydroxyethylphosphonate + NADP+ (R08861)
beta-Citronellol + NADP+ <=> (R)-(+)-Citronellal + NADPH + H+ (R08084)
Aldophosphamide + NADH + H+ <=> Alcophosphamide + NAD+ (R08281)
Choline + Acceptor <=> Betaine aldehyde + Reduced acceptor (R01025)
3-Hydroxypropanoate <=> 3-Oxopropanoate (R13457)
22-Hydroxydocosanoate <=> 22-Oxodocosanoate (R09456)
Choline + NAD+ <=> Betaine aldehyde + NADH + H+ (R08557)
3-Hydroxypropanoate + NADP+ <=> 3-Oxopropanoate + NADPH + H+ (R09289)
3-Hexenal + NADH + H+ <=> 3-Hexenol + NAD+ (R10783)
Propane-1,3-diol + NAD+ <=> 3-Hydroxypropanal + NADH + H+ (R03119)
L-Homoserine + NADP+ <=> L-Aspartate 4-semialdehyde + NADPH + H+ (R01775)
L-Homoserine + NAD+ <=> L-Aspartate 4-semialdehyde + NADH + H+ (R01773)
3-Methylbutanol + NADP+ <=> 3-Methylbutanal + NADPH + H+ (R05686)
12-Hydroxyjasmonoyl-L-amino acid + [Reduced NADPH---hemoprotein reductase] + Oxygen <=> 12-Oxojasmonoyl-L-amino acid + [Oxidized NADPH---hemoprotein reductase] + 2 H2O (R11808)
Aldoifosfamide <=> Alcoifosfamide (R08290)
6-Hydroxyhexanoic acid + NAD+ <=> Adipate semialdehyde + NADH + H+ (R05283)
Ethylene glycol + NAD+ <=> Glycolaldehyde + NADH + H+ (R01781)
Indole-3-ethanol + NADP+ <=> Indole-3-acetaldehyde + NADPH + H+ (R02680)
Indole-3-ethanol + NAD+ <=> Indole-3-acetaldehyde + NADH + H+ (R02679)
3-Methylbutanol + NAD+ <=> 3-Methylbutanal + NADH + H+ (R05685)
2-Hydroxyethanesulfonate + 2 Ferricytochrome c <=> Sulfoacetaldehyde + 2 Ferrocytochrome c + 2 H+ (R06981)
Thiamine + Oxygen <=> Hydrogen peroxide + Thiamine aldehyde (R00033)
S-(Formylmethyl)glutathione <=> S-(2-Hydroxyethyl)glutathione (R07120)
2-Chloroethanol + 2 Ferricytochrome cL <=> Chloroacetaldehyde + 2 Ferrocytochrome cL + 2 H+ (R09128)
2-Chloroethanol + 2 Ferricytochrome c <=> Chloroacetaldehyde + 2 Ferrocytochrome c + 2 H+ (R05285)
4-Hydroxybutanoic acid + NAD+ <=> Succinate semialdehyde + NADH + H+ (R01644)
Phenylethyl alcohol + NAD+ <=> Phenylacetaldehyde + NADH + H+ (R02611)
1-Octanol + NAD+ <=> Octanal + NADH + H+ (R02878)
3-Butyn-1-al + PQQH2 <=> 3-Butyn-1-ol + PQQ (R05121)
1-Butanol + Ferricytochrome c <=> Butanal + Ferrocytochrome c + H+ (R11343)
Propane-1-ol + NAD+ <=> Propanal + NADH + H+ (R02377)
18-Hydroxyoleate <=> 18-Oxooleate (R09455)

[Pathways]
Fatty acid degradation (rn00071)
Cutin, suberine and wax biosynthesis (rn00073)
Pyrimidine metabolism (rn00240)
Glycine, serine and threonine metabolism (rn00260)
Cysteine and methionine metabolism (rn00270)
Lysine biosynthesis (rn00300)
Tyrosine metabolism (rn00350)
Phenylalanine metabolism (rn00360)
Tryptophan metabolism (rn00380)
beta-Alanine metabolism (rn00410)
Taurine and hypotaurine metabolism (rn00430)
Phosphonate and phosphinate metabolism (rn00440)
Glycerolipid metabolism (rn00561)
Sulfoquinovose metabolism (rn00566)
alpha-Linolenic acid metabolism (rn00592)
Chloroalkane and chloroalkene degradation (rn00625)
Glyoxylate and dicarboxylate metabolism (rn00630)
Propanoate metabolism (rn00640)
Butanoate metabolism (rn00650)
One carbon pool by folate (rn00670)
Other carbon fixation pathways (rn00720)
Thiamine metabolism (rn00730)
Caprolactam degradation (rn00930)
Metabolism of xenobiotics by cytochrome P450 (rn00980)
Drug metabolism - cytochrome P450 (rn00982)
Biosynthesis of various antibiotics (rn00998)
Metabolic pathways (rn01100)
Biosynthesis of secondary metabolites (rn01110)
Microbial metabolism in diverse environments (rn01120)
Carbon metabolism (rn01200)
Degradation of aromatic compounds (rn01220)
Biosynthesis of amino acids (rn01230)

[Orthologs]
alcohol dehydrogenase [EC:1.1.1.1] (K00001)
alcohol dehydrogenase (NADP+) [EC:1.1.1.2] (K00002)
homoserine dehydrogenase [EC:1.1.1.3] (K00003)
4-hydroxybutyrate dehydrogenase [EC:1.1.1.61] (K00043)
lactaldehyde reductase [EC:1.1.1.77] (K00048)
aryl-alcohol dehydrogenase [EC:1.1.1.90] (K00055)
1,3-propanediol dehydrogenase [EC:1.1.1.202] (K00086)
butanol dehydrogenase [EC:1.1.1.-] (K00100)
choline dehydrogenase [EC:1.1.99.1] (K00108)
alcohol dehydrogenase (cytochrome c) [EC:1.1.2.8] (K00114)
S-(hydroxymethyl)glutathione dehydrogenase / alcohol dehydrogenase [EC:1.1.1.284 1.1.1.1] (K00121)
choline monooxygenase [EC:1.14.15.7] (K00499)
4-hydroxybutyrate dehydrogenase / sulfolactaldehyde 3-reductase [EC:1.1.1.61 1.1.1.373] (K08318)
3-hydroxypropanoate dehydrogenase [EC:1.1.1.-] (K09019)
choline dehydrogenase [EC:1.1.1.1] (K11440)
bifunctional aspartokinase / homoserine dehydrogenase 1 [EC:2.7.2.4 1.1.1.3] (K12524)
bifunctional aspartokinase / homoserine dehydrogenase 2 [EC:2.7.2.4 1.1.1.3] (K12525)
phosphonoacetaldehyde reductase (K12901)
phosphonoacetaldehyde reductase [EC:1.1.1.309] (K12904)
citronellol/citronellal dehydrogenase (K13774)
citronellol/citronellal dehydrogenase (K13775)
1-propanol dehydrogenase (K13921)
alcohol dehydrogenase 1/7 [EC:1.1.1.1] (K13951)
alcohol dehydrogenase 6 [EC:1.1.1.1] (K13952)
alcohol dehydrogenase, propanol-preferring [EC:1.1.1.1] (K13953)
alcohol dehydrogenase 4 [EC:1.1.1.1] (K13980)
methanol dehydrogenase (cytochrome c) subunit 1 [EC:1.1.2.7] (K14028)
methanol dehydrogenase (cytochrome c) subunit 2 [EC:1.1.2.7] (K14029)
succinate semialdehyde reductase (NADPH) [EC:1.1.1.-] (K14465)
malonyl-CoA reductase / 3-hydroxypropionate dehydrogenase (NADP+) [EC:1.2.1.75 1.1.1.298] (K14468)
3-hydroxypropionate dehydrogenase (NADP+) [EC:1.1.1.298] (K15039)
sulfoacetaldehyde reductase [EC:1.1.1.313] (K15373)
fatty acid omega-hydroxy dehydrogenase [EC:1.1.-.-] (K15403)
3-hydroxy acid dehydrogenase / malonic semialdehyde reductase [EC:1.1.1.381 1.1.1.-] (K16066)
choline oxidase [EC:1.1.3.17] (K17755)
4-hydroxybutyrate dehydrogenase [EC:1.1.1.61] (K18120)
glyoxylate/succinic semialdehyde reductase [EC:1.1.1.79 1.1.1.-] (K18121)
malonic semialdehyde reductase [EC:1.1.1.-] (K18602)
alcohol dehydrogenase class-P [EC:1.1.1.1] (K18857)
6-hydroxyhexanoate dehydrogenase [EC:1.1.1.258] (K19961)
3-hydroxyisobutyrate/3-hydroxypropionate dehydrogenase [EC:1.1.1.31 1.1.1.59] (K23146)
sulfoacetaldehyde reductase (NADH) [EC:1.1.1.433] (K25985)
glycolaldehyde reductase [EC:1.1.1.-] (K26209)
3-hydroxypropionate dehydrogenase (K28060)
3-hydroxypropionate dehydrogenase (K28061)
3-sulfopropionaldehyde reductase [EC:1.1.1.-] (K28638)
